Reaction: NADP(+) + 3-Hydroxy-Flavanones + H2O = a flavanone + O2 + NADPH
Not balanced or not checked.
Compounds:
- NADP(+) (MNXM5; chebi:58349), C21H25N7O17P3, charge -3, SMILES NC(=O)C1=CC=C[N+]([C@@H]2O[C@H](COP(=O)([O-])OP(=O)([O-])OC[C@H]3O[C@@H](N4C=NC5=C4N=CN=C5N)[C@H](OP(=O)([O-])[O-])[C@@H]3O)[C@@H](O)[C@H]2O)=C1
- 3-Hydroxy-Flavanones (MNXM736020; seedM:cpd22019), C15H3O3*9, charge 0, SMILES [*]C1=C([*])C([*])=C2C(=O)C([*])C(C3=C([*])C([*])=C([*])C(O)=C3[*])OC2=C1[*]
- H2O (WATER; mnx:WATER), H2O, charge 0, SMILES [H]O[H]
- a flavanone (MNXM729999; chebi:28863), C15H2O2*10, charge 0, SMILES [*]C1=C([*])C([*])=C(C2OC3=C(C(=O)C2[*])C([*])=C([*])C([*])=C3[*])C([*])=C1[*]
- O2 (MNXM735438; chebi:15379), O2, charge 0, SMILES O=O
- NADPH (MNXM738702; chebi:57783), C21H26N7O17P3, charge -4, SMILES NC(=O)C1=CN([C@@H]2O[C@H](COP(=O)([O-])OP(=O)([O-])OC[C@H]3O[C@@H](N4C=NC5=C4N=CN=C5N)[C@H](OP(=O)([O-])[O-])[C@@H]3O)[C@@H](O)[C@H]2O)C=CC1

The same reaction in each source database:
- ModelSEED: NADPH + O2 + H+ + FLAVANONES = H2O + NADP + 3-Hydroxy-Flavanones

Names: flavonone 3'-hydroxylase; RXN-7783.c; flavanone,NADPH:oxygen oxidoreductase

Source identifiers: ModelSEED rxn24439
MetaNetX MNXR176999
